Organism: Thermus thermophilus (strain ATCC BAA-163 / DSM 7039 / HB27)

Sub-pathway: S-adenosyl-L-methionine from L-methionine
Step 1 of 1: S-adenosylmethionine synthase, gene metK (TT_C1279), UniProt Q72I53, EC 2.5.1.6
  L-methionine + ATP + H2O = S-adenosyl-L-methionine + phosphate + diphosphate [RHEA:21080]
  Cofactors: Mg(2+), K(+)
  Location: Cytoplasm
  Evidence for the pathway: by sequence model

Pathway: S-adenosyl-L-methionine biosynthesis (amino-acid biosynthesis) in Thermus thermophilus (strain ATCC BAA-163 / DSM 7039 / HB27).
